H16_B1761 - Ralstonia
Ralstonia, RegPrecise 3

Regulator family: GntR/Others
Regulator type: Transcription factor
Genomes: Ralstonia eutropha JMP134 (5 genes); Ralstonia eutropha H16 (5 genes)
Most common sites: TATTGTTGAACAATC, GATTGTTCAACAATA, TATTGTTCAACAATA, TATTGTTGAACAATA, TATTGTTCAACAAAG

Regulated gene orthologs, most conserved first:
- COG2814 (Major facilitator family transporter): 2 of 2 genomes (Reut_A2448, H16_B1760)
- COG4336 (hypothetical protein possibly connected to lactam utilization and allophanate hydrolase): 2 of 2 genomes (Reut_A2449, H16_B1759)
- alhAB (Putative allophanate hydrolase 2, subunits 1 and 2 fusion (EC 3.5.1.54)): 2 of 2 genomes (Reut_A2450, H16_B1758)
- alhC (Urea carboxylase (EC 6.3.4.6)): 2 of 2 genomes (Reut_A2451, H16_B1757)
- SCO1410 (Transcriptional regulator, GntR family): 1 of 2 genomes (Reut_A2447)
- H16_B1761 (Transcriptional regulator, GntR family): 1 of 2 genomes (H16_B1761)
